Reaction: NADH (MNXM10) + 2-dehydro-3-deoxy-D-gluconate (MNXM440) = 2-Keto-3-deoxy-D-glucose (MNXM164144) + NAD(+) (MNXM8) + H2O (WATER)
Not balanced or not checked.
Compounds:
- NADH (MNXM10; chebi:57945), C21H27N7O14P2, charge -2, SMILES NC(=O)C1=CN([C@@H]2O[C@H](COP(=O)([O-])OP(=O)([O-])OC[C@H]3O[C@@H](N4C=NC5=C4N=CN=C5N)[C@H](O)[C@@H]3O)[C@@H](O)[C@H]2O)C=CC1
- 2-dehydro-3-deoxy-D-gluconate (MNXM440; chebi:57990), C6H9O6, charge -1, SMILES O=C([O-])C(=O)C[C@H](O)[C@H](O)CO
- 2-Keto-3-deoxy-D-glucose (MNXM164144; sabiorkM:24934)
- NAD(+) (MNXM8; chebi:57540), C21H26N7O14P2, charge -1, SMILES NC(=O)C1=CC=C[N+]([C@@H]2O[C@H](COP(=O)([O-])OP(=O)([O-])OC[C@H]3O[C@@H](N4C=NC5=C4N=CN=C5N)[C@H](O)[C@@H]3O)[C@@H](O)[C@H]2O)=C1
- H2O (WATER; mnx:WATER), H2O, charge 0, SMILES [H]O[H]

The same reaction in each source database:
- SABIO-RK: NAD+ + H2O + 2-Keto-3-deoxy-D-glucose = NADH + H+ + 2-Keto-3-deoxy-D-gluconate

Names: 2-oxoaldehyde dehydrogenase (NAD(+))
EC numbers: 1.2.1.23 (2-oxoaldehyde dehydrogenase (NAD(+)))
Source identifiers: SABIO-RK 10094
MetaNetX MNXR141392
